MNXR203094: reaction in the MetaNetX namespace

Reaction: luteolin + oxidized [NADPH--hemoprotein reductase] + H2O = reduced [NADPH--hemoprotein reductase] + O2 + apigenin
Not balanced or not checked.
Compounds:
- luteolin (MNXM1086; chebi:57545), C15H9O6, charge -1, SMILES O=C1C=C(C2=CC(O)=C(O)C=C2)OC2=CC([O-])=CC(O)=C12
- oxidized [NADPH--hemoprotein reductase] (MNXM1090406; rheaG:11965)
- H2O (WATER; mnx:WATER), H2O, charge 0, SMILES [H]O[H]
- reduced [NADPH--hemoprotein reductase] (MNXM1090405; rheaG:11964)
- O2 (MNXM735438; chebi:15379), O2, charge 0, SMILES O=O
- apigenin (MNXM879; chebi:58470), C15H9O5, charge -1, SMILES O=C1C=C(C2=CC=C(O)C=C2)OC2=C1C(O)=CC([O-])=C2

The same reaction in each source database:
- Rhea 79895: apigenin + reduced [NADPH--hemoprotein reductase] + O2 = luteolin + oxidized [NADPH--hemoprotein reductase] + H2O + H(+)
